11alpha,17beta-Dihydroxy-1,4-androstadien-3-one
KEGG compound C15103

## Properties
- Formula: C19H26O3
- Exact mass: 302.1882
- Mol weight: 302.41

## Cross-references
- PubChem: 17396100
- NIKKAJI: J2.792.840D
